Text mining of the figure suggests these Homo sapiens genes: AGO1, AGO4, ORM2

Caption: Biogenesis and modes of action of microRNAs (miRNA) and small interfering RNAs (siRNA) in plants. (A) Overview of miRNA pathway. MIR gene is transcribed by polymerase II (Pol II) to generate a long single-stranded primary miRNA (pri-miRNA) and form a stem-loop or hairpin secondary structure. The pri-miRNA is firstly cleaved into stem-loop precursor miRNA (pre-miRNA) and then processed into miRNA-miRNA* duplex. In this complex process, DCL1 forms a D-bodies with HYPONASTIC LEAVES1 (HYL1) and SE to ensure the accurate and efficient splicing of pre-mRNA. Other cofactors are involved for proper processing, such as cap-binding complex (CBC) and Dawdle (DDL). The miRNA-miRNA* duplex is then methylated by HUA ENHANCER1 (HEN1) to protect the 3' ends from uridylation. The guide strand (miRNA) is incorporated into Argonaute-1 (AGO1) with the aid of TRANSPORIN 1 (TRN1) and then exported from the nucleus to the cytoplasm via HASTY (HST). In the cytoplasm, mature miRNA directs post-transcriptional gene silencing (PTGS) via transcript cleavage or translational repression. The green balls at the ends of miRNA-miRNA* duplex represent 2'-O-methy groups. (B) Overview of the heterochromatic siRNA (hc-siRNA) pathway. hc-siRNAs are derived from transposable and repetitive elements. The biogenesis of hc-siRNA requires Polymerase IV (Pol IV) to transcribe a single-stranded RNA (ssRNA) and synthesis into a double-stranded RNA (dsRNA) by RDR2. The dsRNA is then processed into 24-nt siRNA by DCL3. After the siRNA is incorporated into AGO4, Pol V transcribes transcripts that base pairing with siRNA and the siRNA-AGO4 complex is recruited. AGO4, RNA-DIRECTED DNA METHYLATION 1 (RDM1) and DOMAINS REARRANGED METHYLTRANSFERASE 2 (DRM2) trigger DNA methylation at the transcriptional gene silencing (TGS) level. (C) Overview of the phased siRNA (phasiRNA) pathway. phasiRNAs originated from phasiRNA-generating (PHAS) or trans-acting siRNA (TAS) loci are transcribed by Pol II and their precursors are cleaved via the miRNA “one-hit” system (AGO1-miRNA complex) or the “two-hit” system (AGO7-miRNA complex). SUPPRESSOR OF GENE SILENCING3 (SGS3) stabilizes the 5'- or 3'-cleaved fragments to protect them from AGO-mediated slicing. Then the primary siRNAs are converted into dsRNAs by RDR6 and further processed into 21- or 22-nt siRNAs by DCL2 and DCL4 or 24-nt siRNAs by DCL3. For further processing, some of them will be recruited by the AGO1 complex and some of them may be incorporated into other uncertain AGOs to trigger the cleavage of target mRNA, translational repression or DNA methylation.
Paper: Small RNAs: The Essential Regulators in Plant Thermotolerance. Zhi-Fang Zuo, et al. Front Plant Sci. 2021;12:726762. PMC8484535, F1
Pathway figure: Small RNAs: The Essential Regulators in Plant Thermotolerance
